Hmga1, Foxo1, Igfbp1 mouse PMID:29867121
GO-CAM causal activity model. Organism: Mus musculus.

Activities:
1. activity of Hmga1 [PMID 29867121]
   occurs in: liver [PMID 29867121]
   is causally upstream of or within gene expression [PMID 29867121]
2. activity of Foxo1 [PMID 29867121]
   occurs in: liver [PMID 29867121]
   is causally upstream of or within gene expression [PMID 29867121]
3. activity of Foxo1 [PMID 29867121]
   is causally upstream of or within response to insulin [PMID 29867121]
4. activity of Hmga1 [PMID 29867121]
   is causally upstream of or within response to insulin [PMID 29867121]
5. activity of Igfbp1 [PMID 29867121]
   is causally upstream of or within response to insulin [PMID 29867121]
6. activity of Foxo1 [PMID 29867121]
   is causally upstream of or within insulin receptor signaling pathway [PMID 29867121]
7. activity of Hmga1 [PMID 29867121]
   is causally upstream of or within insulin receptor signaling pathway [PMID 29867121]
8. protein binding, enabled by Hmga1 [PMID 29867121]
9. protein binding, enabled by Foxo1 [PMID 29867121]

Gene products: Foxo1, Hmga1, Igfbp1